Cld1p (UniProt N1P9W4) (part 12 of 13)

Organism: Saccharomyces cerevisiae S288C

Metabolites
CL(14:1(11Z)/20:1(11Z)/14:1(9Z)/20:1(11Z)); CL(14:1(11Z)/20:1(11Z)/14:1(9Z)/20:1(13Z)); CL(14:1(11Z)/20:1(13Z)/14:1(11Z)/20:1(11Z)); CL(14:1(11Z)/20:1(13Z)/14:1(11Z)/20:1(13Z)); CL(14:1(11Z)/20:1(13Z)/14:1(9Z)/20:1(11Z)); CL(14:1(11Z)/20:1(13Z)/14:1(9Z)/20:1(13Z)); CL(14:1(11Z)/22:0/14:1(11Z)/22:0); CL(14:1(11Z)/22:0/14:1(9Z)/22:0); CL(14:1(11Z)/22:1(11Z)/14:1(11Z)/22:1(11Z)); CL(14:1(11Z)/22:1(11Z)/14:1(11Z)/22:1(9Z)); CL(14:1(11Z)/22:1(11Z)/14:1(9Z)/22:1(11Z)); CL(14:1(11Z)/22:1(11Z)/14:1(9Z)/22:1(9Z)); CL(14:1(11Z)/22:1(9Z)/14:1(11Z)/22:1(11Z)); CL(14:1(11Z)/22:1(9Z)/14:1(11Z)/22:1(9Z)); CL(14:1(11Z)/22:1(9Z)/14:1(9Z)/22:1(11Z)); CL(14:1(11Z)/22:1(9Z)/14:1(9Z)/22:1(9Z)); CL(14:1(9Z)/14:1(11Z)/14:1(11Z)/18:0); CL(14:1(9Z)/14:1(11Z)/14:1(11Z)/18:1(11Z)); CL(14:1(9Z)/14:1(11Z)/14:1(11Z)/18:1(9Z)); CL(14:1(9Z)/14:1(11Z)/14:1(11Z)/20:0); CL(14:1(9Z)/14:1(11Z)/14:1(11Z)/20:1(11Z)); CL(14:1(9Z)/14:1(11Z)/14:1(11Z)/20:1(13Z)); CL(14:1(9Z)/14:1(11Z)/14:1(11Z)/22:0); CL(14:1(9Z)/14:1(11Z)/14:1(11Z)/22:1(11Z)); CL(14:1(9Z)/14:1(11Z)/14:1(11Z)/22:1(9Z)); CL(14:1(9Z)/14:1(11Z)/14:1(11Z)/24:0); CL(14:1(9Z)/14:1(11Z)/14:1(11Z)/24:1(11Z)); CL(14:1(9Z)/14:1(11Z)/14:1(11Z)/24:1(9Z)); CL(14:1(9Z)/14:1(11Z)/14:1(11Z)/26:0); CL(14:1(9Z)/14:1(11Z)/14:1(11Z)/26:1(11Z)); CL(14:1(9Z)/14:1(11Z)/14:1(11Z)/26:1(9Z)); CL(14:1(9Z)/14:1(11Z)/14:1(11Z)/28:0); CL(14:1(9Z)/14:1(11Z)/14:1(11Z)/28:1(11Z)); CL(14:1(9Z)/14:1(11Z)/14:1(11Z)/28:1(9Z)); CL(14:1(9Z)/14:1(11Z)/14:1(11Z)/30:0); CL(14:1(9Z)/14:1(11Z)/14:1(9Z)/18:0); CL(14:1(9Z)/14:1(11Z)/14:1(9Z)/18:1(11Z)); CL(14:1(9Z)/14:1(11Z)/14:1(9Z)/18:1(9Z)); CL(14:1(9Z)/14:1(11Z)/14:1(9Z)/20:0); CL(14:1(9Z)/14:1(11Z)/14:1(9Z)/20:1(11Z)); CL(14:1(9Z)/14:1(11Z)/14:1(9Z)/20:1(13Z)); CL(14:1(9Z)/14:1(11Z)/14:1(9Z)/22:0); CL(14:1(9Z)/14:1(11Z)/14:1(9Z)/22:1(11Z)); CL(14:1(9Z)/14:1(11Z)/14:1(9Z)/22:1(9Z)); CL(14:1(9Z)/14:1(11Z)/14:1(9Z)/24:0); CL(14:1(9Z)/14:1(11Z)/14:1(9Z)/24:1(11Z)); CL(14:1(9Z)/14:1(11Z)/14:1(9Z)/24:1(9Z)); CL(14:1(9Z)/14:1(11Z)/14:1(9Z)/26:0); CL(14:1(9Z)/14:1(11Z)/14:1(9Z)/26:1(11Z)); CL(14:1(9Z)/14:1(11Z)/14:1(9Z)/26:1(9Z)); CL(14:1(9Z)/14:1(11Z)/14:1(9Z)/28:0); CL(14:1(9Z)/14:1(11Z)/14:1(9Z)/28:1(11Z)); CL(14:1(9Z)/14:1(11Z)/14:1(9Z)/28:1(9Z)); CL(14:1(9Z)/14:1(11Z)/14:1(9Z)/30:0); CL(14:1(9Z)/14:1(11Z)/15:0/23:1(11Z)); CL(14:1(9Z)/14:1(11Z)/15:0/23:1(9Z)); CL(14:1(9Z)/14:1(11Z)/15:0/25:0); CL(14:1(9Z)/14:1(11Z)/15:0/25:1(11Z)); CL(14:1(9Z)/14:1(11Z)/15:0/25:1(9Z)); CL(14:1(9Z)/14:1(11Z)/15:0/27:0); CL(14:1(9Z)/14:1(11Z)/15:0/27:1(11Z)); CL(14:1(9Z)/14:1(11Z)/15:0/27:1(9Z)); CL(14:1(9Z)/14:1(11Z)/15:0/29:0); CL(14:1(9Z)/14:1(11Z)/15:1(11Z)/23:1(11Z)); CL(14:1(9Z)/14:1(11Z)/15:1(11Z)/23:1(9Z)); CL(14:1(9Z)/14:1(11Z)/15:1(11Z)/25:0); CL(14:1(9Z)/14:1(11Z)/15:1(11Z)/25:1(11Z)); CL(14:1(9Z)/14:1(11Z)/15:1(11Z)/25:1(9Z)); CL(14:1(9Z)/14:1(11Z)/15:1(11Z)/27:0); CL(14:1(9Z)/14:1(11Z)/15:1(11Z)/27:1(11Z)); CL(14:1(9Z)/14:1(11Z)/15:1(11Z)/27:1(9Z)); CL(14:1(9Z)/14:1(11Z)/15:1(11Z)/29:0); CL(14:1(9Z)/14:1(11Z)/15:1(9Z)/23:1(11Z)); CL(14:1(9Z)/14:1(11Z)/15:1(9Z)/23:1(9Z)); CL(14:1(9Z)/14:1(11Z)/15:1(9Z)/25:0); CL(14:1(9Z)/14:1(11Z)/15:1(9Z)/25:1(11Z)); CL(14:1(9Z)/14:1(11Z)/15:1(9Z)/25:1(9Z)); CL(14:1(9Z)/14:1(11Z)/15:1(9Z)/27:0); CL(14:1(9Z)/14:1(11Z)/15:1(9Z)/27:1(11Z)); CL(14:1(9Z)/14:1(11Z)/15:1(9Z)/27:1(9Z)); CL(14:1(9Z)/14:1(11Z)/15:1(9Z)/29:0); CL(14:1(9Z)/14:1(11Z)/16:0/16:1(11Z)); CL(14:1(9Z)/14:1(11Z)/16:0/16:1(9Z)); CL(14:1(9Z)/14:1(11Z)/16:0/18:0); CL(14:1(9Z)/14:1(11Z)/16:0/18:1(11Z)); CL(14:1(9Z)/14:1(11Z)/16:0/18:1(9Z)); CL(14:1(9Z)/14:1(11Z)/16:0/20:0); CL(14:1(9Z)/14:1(11Z)/16:0/20:1(11Z)); CL(14:1(9Z)/14:1(11Z)/16:0/20:1(13Z)); CL(14:1(9Z)/14:1(11Z)/16:0/22:0); CL(14:1(9Z)/14:1(11Z)/16:0/22:1(11Z)); CL(14:1(9Z)/14:1(11Z)/16:0/22:1(9Z)); CL(14:1(9Z)/14:1(11Z)/16:0/24:0); CL(14:1(9Z)/14:1(11Z)/16:0/24:1(11Z)); CL(14:1(9Z)/14:1(11Z)/16:0/24:1(9Z)); CL(14:1(9Z)/14:1(11Z)/16:0/26:0); CL(14:1(9Z)/14:1(11Z)/16:0/26:1(11Z)); CL(14:1(9Z)/14:1(11Z)/16:0/26:1(9Z)); CL(14:1(9Z)/14:1(11Z)/16:0/28:0); CL(14:1(9Z)/14:1(11Z)/16:0/28:1(11Z)); CL(14:1(9Z)/14:1(11Z)/16:0/28:1(9Z)); CL(14:1(9Z)/14:1(11Z)/16:1(11Z)/18:0); CL(14:1(9Z)/14:1(11Z)/16:1(11Z)/18:1(11Z)); CL(14:1(9Z)/14:1(11Z)/16:1(11Z)/18:1(9Z)); CL(14:1(9Z)/14:1(11Z)/16:1(11Z)/20:0); CL(14:1(9Z)/14:1(11Z)/16:1(11Z)/20:1(11Z)); CL(14:1(9Z)/14:1(11Z)/16:1(11Z)/20:1(13Z)); CL(14:1(9Z)/14:1(11Z)/16:1(11Z)/22:0); CL(14:1(9Z)/14:1(11Z)/16:1(11Z)/22:1(11Z)); CL(14:1(9Z)/14:1(11Z)/16:1(11Z)/22:1(9Z)); CL(14:1(9Z)/14:1(11Z)/16:1(11Z)/24:0); CL(14:1(9Z)/14:1(11Z)/16:1(11Z)/24:1(11Z)); CL(14:1(9Z)/14:1(11Z)/16:1(11Z)/24:1(9Z)); CL(14:1(9Z)/14:1(11Z)/16:1(11Z)/26:0); CL(14:1(9Z)/14:1(11Z)/16:1(11Z)/26:1(11Z)); CL(14:1(9Z)/14:1(11Z)/16:1(11Z)/26:1(9Z)); CL(14:1(9Z)/14:1(11Z)/16:1(11Z)/28:0); CL(14:1(9Z)/14:1(11Z)/16:1(11Z)/28:1(11Z)); CL(14:1(9Z)/14:1(11Z)/16:1(11Z)/28:1(9Z)); CL(14:1(9Z)/14:1(11Z)/16:1(9Z)/18:0); CL(14:1(9Z)/14:1(11Z)/16:1(9Z)/18:1(11Z)); CL(14:1(9Z)/14:1(11Z)/16:1(9Z)/18:1(9Z)); CL(14:1(9Z)/14:1(11Z)/16:1(9Z)/20:0); CL(14:1(9Z)/14:1(11Z)/16:1(9Z)/20:1(11Z)); CL(14:1(9Z)/14:1(11Z)/16:1(9Z)/20:1(13Z)); CL(14:1(9Z)/14:1(11Z)/16:1(9Z)/22:0); CL(14:1(9Z)/14:1(11Z)/16:1(9Z)/22:1(11Z)); CL(14:1(9Z)/14:1(11Z)/16:1(9Z)/22:1(9Z)); CL(14:1(9Z)/14:1(11Z)/16:1(9Z)/24:0); CL(14:1(9Z)/14:1(11Z)/16:1(9Z)/24:1(11Z)); CL(14:1(9Z)/14:1(11Z)/16:1(9Z)/24:1(9Z)); CL(14:1(9Z)/14:1(11Z)/16:1(9Z)/26:0); CL(14:1(9Z)/14:1(11Z)/16:1(9Z)/26:1(11Z)); CL(14:1(9Z)/14:1(11Z)/16:1(9Z)/26:1(9Z)); CL(14:1(9Z)/14:1(11Z)/16:1(9Z)/28:0); CL(14:1(9Z)/14:1(11Z)/16:1(9Z)/28:1(11Z)); CL(14:1(9Z)/14:1(11Z)/16:1(9Z)/28:1(9Z)); CL(14:1(9Z)/14:1(11Z)/18:0/18:1(11Z)); CL(14:1(9Z)/14:1(11Z)/18:0/18:1(9Z)); CL(14:1(9Z)/14:1(11Z)/18:0/20:0); CL(14:1(9Z)/14:1(11Z)/18:0/20:1(11Z)); CL(14:1(9Z)/14:1(11Z)/18:0/20:1(13Z)); CL(14:1(9Z)/14:1(11Z)/18:0/22:0); CL(14:1(9Z)/14:1(11Z)/18:0/22:1(11Z)); CL(14:1(9Z)/14:1(11Z)/18:0/22:1(9Z)); CL(14:1(9Z)/14:1(11Z)/18:0/24:0); CL(14:1(9Z)/14:1(11Z)/18:0/24:1(11Z)); CL(14:1(9Z)/14:1(11Z)/18:0/24:1(9Z)); CL(14:1(9Z)/14:1(11Z)/18:0/26:0); CL(14:1(9Z)/14:1(11Z)/18:0/26:1(11Z)); CL(14:1(9Z)/14:1(11Z)/18:0/26:1(9Z)); CL(14:1(9Z)/14:1(11Z)/18:1(11Z)/20:0); CL(14:1(9Z)/14:1(11Z)/18:1(11Z)/20:1(11Z)); CL(14:1(9Z)/14:1(11Z)/18:1(11Z)/20:1(13Z)); CL(14:1(9Z)/14:1(11Z)/18:1(11Z)/22:0); CL(14:1(9Z)/14:1(11Z)/18:1(11Z)/22:1(11Z)); CL(14:1(9Z)/14:1(11Z)/18:1(11Z)/22:1(9Z)); CL(14:1(9Z)/14:1(11Z)/18:1(11Z)/24:0); CL(14:1(9Z)/14:1(11Z)/18:1(11Z)/24:1(11Z)); CL(14:1(9Z)/14:1(11Z)/18:1(11Z)/24:1(9Z)); CL(14:1(9Z)/14:1(11Z)/18:1(11Z)/26:0); CL(14:1(9Z)/14:1(11Z)/18:1(11Z)/26:1(11Z)); CL(14:1(9Z)/14:1(11Z)/18:1(11Z)/26:1(9Z)); CL(14:1(9Z)/14:1(11Z)/18:1(9Z)/20:0); CL(14:1(9Z)/14:1(11Z)/18:1(9Z)/20:1(11Z)); CL(14:1(9Z)/14:1(11Z)/18:1(9Z)/20:1(13Z)); CL(14:1(9Z)/14:1(11Z)/18:1(9Z)/22:0); CL(14:1(9Z)/14:1(11Z)/18:1(9Z)/22:1(11Z)); CL(14:1(9Z)/14:1(11Z)/18:1(9Z)/22:1(9Z)); CL(14:1(9Z)/14:1(11Z)/18:1(9Z)/24:0); CL(14:1(9Z)/14:1(11Z)/18:1(9Z)/24:1(11Z)); CL(14:1(9Z)/14:1(11Z)/18:1(9Z)/24:1(9Z)); CL(14:1(9Z)/14:1(11Z)/18:1(9Z)/26:0); CL(14:1(9Z)/14:1(11Z)/18:1(9Z)/26:1(11Z)); CL(14:1(9Z)/14:1(11Z)/18:1(9Z)/26:1(9Z)); CL(14:1(9Z)/14:1(11Z)/20:0/20:1(11Z)); CL(14:1(9Z)/14:1(11Z)/20:0/20:1(13Z)); CL(14:1(9Z)/14:1(11Z)/20:0/22:0); CL(14:1(9Z)/14:1(11Z)/20:0/22:1(11Z)); CL(14:1(9Z)/14:1(11Z)/20:0/22:1(9Z)); CL(14:1(9Z)/14:1(11Z)/20:0/24:0); CL(14:1(9Z)/14:1(11Z)/20:0/24:1(11Z)); CL(14:1(9Z)/14:1(11Z)/20:0/24:1(9Z)); CL(14:1(9Z)/14:1(11Z)/20:1(11Z)/22:0); CL(14:1(9Z)/14:1(11Z)/20:1(11Z)/22:1(11Z)); CL(14:1(9Z)/14:1(11Z)/20:1(11Z)/22:1(9Z)); CL(14:1(9Z)/14:1(11Z)/20:1(11Z)/24:0); CL(14:1(9Z)/14:1(11Z)/20:1(11Z)/24:1(11Z)); CL(14:1(9Z)/14:1(11Z)/20:1(11Z)/24:1(9Z)); CL(14:1(9Z)/14:1(11Z)/20:1(13Z)/22:0); CL(14:1(9Z)/14:1(11Z)/20:1(13Z)/22:1(11Z)); CL(14:1(9Z)/14:1(11Z)/20:1(13Z)/22:1(9Z)); CL(14:1(9Z)/14:1(11Z)/20:1(13Z)/24:0); CL(14:1(9Z)/14:1(11Z)/20:1(13Z)/24:1(11Z)); CL(14:1(9Z)/14:1(11Z)/20:1(13Z)/24:1(9Z)); CL(14:1(9Z)/14:1(11Z)/22:0/22:1(11Z)); CL(14:1(9Z)/14:1(11Z)/22:0/22:1(9Z)); CL(14:1(9Z)/14:1(9Z)/14:1(11Z)/18:0); CL(14:1(9Z)/14:1(9Z)/14:1(11Z)/18:1(11Z)); CL(14:1(9Z)/14:1(9Z)/14:1(11Z)/18:1(9Z)); CL(14:1(9Z)/14:1(9Z)/14:1(11Z)/20:0); CL(14:1(9Z)/14:1(9Z)/14:1(11Z)/20:1(11Z)); CL(14:1(9Z)/14:1(9Z)/14:1(11Z)/20:1(13Z)); CL(14:1(9Z)/14:1(9Z)/14:1(11Z)/22:0); CL(14:1(9Z)/14:1(9Z)/14:1(11Z)/22:1(11Z)); CL(14:1(9Z)/14:1(9Z)/14:1(11Z)/22:1(9Z)); CL(14:1(9Z)/14:1(9Z)/14:1(11Z)/24:0); CL(14:1(9Z)/14:1(9Z)/14:1(11Z)/24:1(11Z)); CL(14:1(9Z)/14:1(9Z)/14:1(11Z)/24:1(9Z)); CL(14:1(9Z)/14:1(9Z)/14:1(11Z)/26:0); CL(14:1(9Z)/14:1(9Z)/14:1(11Z)/26:1(11Z)); CL(14:1(9Z)/14:1(9Z)/14:1(11Z)/26:1(9Z)); CL(14:1(9Z)/14:1(9Z)/14:1(11Z)/28:0); CL(14:1(9Z)/14:1(9Z)/14:1(11Z)/28:1(11Z)); CL(14:1(9Z)/14:1(9Z)/14:1(11Z)/28:1(9Z)); CL(14:1(9Z)/14:1(9Z)/14:1(11Z)/30:0); CL(14:1(9Z)/14:1(9Z)/14:1(9Z)/18:0); CL(14:1(9Z)/14:1(9Z)/14:1(9Z)/18:1(11Z)); CL(14:1(9Z)/14:1(9Z)/14:1(9Z)/18:1(9Z)); CL(14:1(9Z)/14:1(9Z)/14:1(9Z)/20:0); CL(14:1(9Z)/14:1(9Z)/14:1(9Z)/20:1(11Z)); CL(14:1(9Z)/14:1(9Z)/14:1(9Z)/20:1(13Z)); CL(14:1(9Z)/14:1(9Z)/14:1(9Z)/22:0); CL(14:1(9Z)/14:1(9Z)/14:1(9Z)/22:1(11Z)); CL(14:1(9Z)/14:1(9Z)/14:1(9Z)/22:1(9Z)); CL(14:1(9Z)/14:1(9Z)/14:1(9Z)/24:0); CL(14:1(9Z)/14:1(9Z)/14:1(9Z)/24:1(11Z)); CL(14:1(9Z)/14:1(9Z)/14:1(9Z)/24:1(9Z)); CL(14:1(9Z)/14:1(9Z)/14:1(9Z)/26:0); CL(14:1(9Z)/14:1(9Z)/14:1(9Z)/26:1(11Z)); CL(14:1(9Z)/14:1(9Z)/14:1(9Z)/26:1(9Z)); CL(14:1(9Z)/14:1(9Z)/14:1(9Z)/28:0); CL(14:1(9Z)/14:1(9Z)/14:1(9Z)/28:1(11Z)); CL(14:1(9Z)/14:1(9Z)/14:1(9Z)/28:1(9Z)); CL(14:1(9Z)/14:1(9Z)/14:1(9Z)/30:0); CL(14:1(9Z)/14:1(9Z)/15:0/23:1(11Z)); CL(14:1(9Z)/14:1(9Z)/15:0/23:1(9Z)); CL(14:1(9Z)/14:1(9Z)/15:0/25:0); CL(14:1(9Z)/14:1(9Z)/15:0/25:1(11Z)); CL(14:1(9Z)/14:1(9Z)/15:0/25:1(9Z)); CL(14:1(9Z)/14:1(9Z)/15:0/27:0); CL(14:1(9Z)/14:1(9Z)/15:0/27:1(11Z)); CL(14:1(9Z)/14:1(9Z)/15:0/27:1(9Z)); CL(14:1(9Z)/14:1(9Z)/15:0/29:0); CL(14:1(9Z)/14:1(9Z)/15:1(11Z)/23:1(11Z)); CL(14:1(9Z)/14:1(9Z)/15:1(11Z)/23:1(9Z)); CL(14:1(9Z)/14:1(9Z)/15:1(11Z)/25:0); CL(14:1(9Z)/14:1(9Z)/15:1(11Z)/25:1(11Z)); CL(14:1(9Z)/14:1(9Z)/15:1(11Z)/25:1(9Z)); CL(14:1(9Z)/14:1(9Z)/15:1(11Z)/27:0); CL(14:1(9Z)/14:1(9Z)/15:1(11Z)/27:1(11Z)); CL(14:1(9Z)/14:1(9Z)/15:1(11Z)/27:1(9Z)); CL(14:1(9Z)/14:1(9Z)/15:1(11Z)/29:0); CL(14:1(9Z)/14:1(9Z)/15:1(9Z)/23:1(11Z)); CL(14:1(9Z)/14:1(9Z)/15:1(9Z)/23:1(9Z)); CL(14:1(9Z)/14:1(9Z)/15:1(9Z)/25:0); CL(14:1(9Z)/14:1(9Z)/15:1(9Z)/25:1(11Z)); CL(14:1(9Z)/14:1(9Z)/15:1(9Z)/25:1(9Z)); CL(14:1(9Z)/14:1(9Z)/15:1(9Z)/27:0); CL(14:1(9Z)/14:1(9Z)/15:1(9Z)/27:1(11Z)); CL(14:1(9Z)/14:1(9Z)/15:1(9Z)/27:1(9Z)); CL(14:1(9Z)/14:1(9Z)/15:1(9Z)/29:0); CL(14:1(9Z)/14:1(9Z)/16:0/16:1(11Z)); CL(14:1(9Z)/14:1(9Z)/16:0/16:1(9Z)); CL(14:1(9Z)/14:1(9Z)/16:0/18:0); CL(14:1(9Z)/14:1(9Z)/16:0/18:1(11Z)); CL(14:1(9Z)/14:1(9Z)/16:0/18:1(9Z)); CL(14:1(9Z)/14:1(9Z)/16:0/20:0); CL(14:1(9Z)/14:1(9Z)/16:0/20:1(11Z)); CL(14:1(9Z)/14:1(9Z)/16:0/20:1(13Z)); CL(14:1(9Z)/14:1(9Z)/16:0/22:0); CL(14:1(9Z)/14:1(9Z)/16:0/22:1(11Z)); CL(14:1(9Z)/14:1(9Z)/16:0/22:1(9Z)); CL(14:1(9Z)/14:1(9Z)/16:0/24:0); CL(14:1(9Z)/14:1(9Z)/16:0/24:1(11Z)); CL(14:1(9Z)/14:1(9Z)/16:0/24:1(9Z)); CL(14:1(9Z)/14:1(9Z)/16:0/26:0); CL(14:1(9Z)/14:1(9Z)/16:0/26:1(11Z)); CL(14:1(9Z)/14:1(9Z)/16:0/26:1(9Z)); CL(14:1(9Z)/14:1(9Z)/16:0/28:0); CL(14:1(9Z)/14:1(9Z)/16:0/28:1(11Z)); CL(14:1(9Z)/14:1(9Z)/16:0/28:1(9Z)); CL(14:1(9Z)/14:1(9Z)/16:1(11Z)/18:0); CL(14:1(9Z)/14:1(9Z)/16:1(11Z)/18:1(11Z)); CL(14:1(9Z)/14:1(9Z)/16:1(11Z)/18:1(9Z)); CL(14:1(9Z)/14:1(9Z)/16:1(11Z)/20:0); CL(14:1(9Z)/14:1(9Z)/16:1(11Z)/20:1(11Z)); CL(14:1(9Z)/14:1(9Z)/16:1(11Z)/20:1(13Z)); CL(14:1(9Z)/14:1(9Z)/16:1(11Z)/22:0); CL(14:1(9Z)/14:1(9Z)/16:1(11Z)/22:1(11Z)); CL(14:1(9Z)/14:1(9Z)/16:1(11Z)/22:1(9Z)); CL(14:1(9Z)/14:1(9Z)/16:1(11Z)/24:0); CL(14:1(9Z)/14:1(9Z)/16:1(11Z)/24:1(11Z)); CL(14:1(9Z)/14:1(9Z)/16:1(11Z)/24:1(9Z)); CL(14:1(9Z)/14:1(9Z)/16:1(11Z)/26:0); CL(14:1(9Z)/14:1(9Z)/16:1(11Z)/26:1(11Z)); CL(14:1(9Z)/14:1(9Z)/16:1(11Z)/26:1(9Z)); CL(14:1(9Z)/14:1(9Z)/16:1(11Z)/28:0); CL(14:1(9Z)/14:1(9Z)/16:1(11Z)/28:1(11Z)); CL(14:1(9Z)/14:1(9Z)/16:1(11Z)/28:1(9Z)); CL(14:1(9Z)/14:1(9Z)/16:1(9Z)/18:0); CL(14:1(9Z)/14:1(9Z)/16:1(9Z)/18:1(11Z)); CL(14:1(9Z)/14:1(9Z)/16:1(9Z)/18:1(9Z)); CL(14:1(9Z)/14:1(9Z)/16:1(9Z)/20:0); CL(14:1(9Z)/14:1(9Z)/16:1(9Z)/20:1(11Z)); CL(14:1(9Z)/14:1(9Z)/16:1(9Z)/20:1(13Z)); CL(14:1(9Z)/14:1(9Z)/16:1(9Z)/22:0); CL(14:1(9Z)/14:1(9Z)/16:1(9Z)/22:1(11Z)); CL(14:1(9Z)/14:1(9Z)/16:1(9Z)/22:1(9Z)); CL(14:1(9Z)/14:1(9Z)/16:1(9Z)/24:0); CL(14:1(9Z)/14:1(9Z)/16:1(9Z)/24:1(11Z)); CL(14:1(9Z)/14:1(9Z)/16:1(9Z)/24:1(9Z)); CL(14:1(9Z)/14:1(9Z)/16:1(9Z)/26:0); CL(14:1(9Z)/14:1(9Z)/16:1(9Z)/26:1(11Z)); CL(14:1(9Z)/14:1(9Z)/16:1(9Z)/26:1(9Z)); CL(14:1(9Z)/14:1(9Z)/16:1(9Z)/28:0); CL(14:1(9Z)/14:1(9Z)/16:1(9Z)/28:1(11Z)); CL(14:1(9Z)/14:1(9Z)/16:1(9Z)/28:1(9Z)); CL(14:1(9Z)/14:1(9Z)/18:0/18:1(11Z)); CL(14:1(9Z)/14:1(9Z)/18:0/18:1(9Z)); CL(14:1(9Z)/14:1(9Z)/18:0/20:0); CL(14:1(9Z)/14:1(9Z)/18:0/20:1(11Z)); CL(14:1(9Z)/14:1(9Z)/18:0/20:1(13Z)); CL(14:1(9Z)/14:1(9Z)/18:0/22:0); CL(14:1(9Z)/14:1(9Z)/18:0/22:1(11Z)); CL(14:1(9Z)/14:1(9Z)/18:0/22:1(9Z)); CL(14:1(9Z)/14:1(9Z)/18:0/24:0); CL(14:1(9Z)/14:1(9Z)/18:0/24:1(11Z)); CL(14:1(9Z)/14:1(9Z)/18:0/24:1(9Z)); CL(14:1(9Z)/14:1(9Z)/18:0/26:0); CL(14:1(9Z)/14:1(9Z)/18:0/26:1(11Z)); CL(14:1(9Z)/14:1(9Z)/18:0/26:1(9Z)); CL(14:1(9Z)/14:1(9Z)/18:1(11Z)/20:0); CL(14:1(9Z)/14:1(9Z)/18:1(11Z)/20:1(11Z)); CL(14:1(9Z)/14:1(9Z)/18:1(11Z)/20:1(13Z)); CL(14:1(9Z)/14:1(9Z)/18:1(11Z)/22:0); CL(14:1(9Z)/14:1(9Z)/18:1(11Z)/22:1(11Z)); CL(14:1(9Z)/14:1(9Z)/18:1(11Z)/22:1(9Z)); CL(14:1(9Z)/14:1(9Z)/18:1(11Z)/24:0); CL(14:1(9Z)/14:1(9Z)/18:1(11Z)/24:1(11Z)); CL(14:1(9Z)/14:1(9Z)/18:1(11Z)/24:1(9Z)); CL(14:1(9Z)/14:1(9Z)/18:1(11Z)/26:0); CL(14:1(9Z)/14:1(9Z)/18:1(11Z)/26:1(11Z)); CL(14:1(9Z)/14:1(9Z)/18:1(11Z)/26:1(9Z)); CL(14:1(9Z)/14:1(9Z)/18:1(9Z)/20:0); CL(14:1(9Z)/14:1(9Z)/18:1(9Z)/20:1(11Z)); CL(14:1(9Z)/14:1(9Z)/18:1(9Z)/20:1(13Z)); CL(14:1(9Z)/14:1(9Z)/18:1(9Z)/22:0); CL(14:1(9Z)/14:1(9Z)/18:1(9Z)/22:1(11Z)); CL(14:1(9Z)/14:1(9Z)/18:1(9Z)/22:1(9Z)); CL(14:1(9Z)/14:1(9Z)/18:1(9Z)/24:0); CL(14:1(9Z)/14:1(9Z)/18:1(9Z)/24:1(11Z)); CL(14:1(9Z)/14:1(9Z)/18:1(9Z)/24:1(9Z)); CL(14:1(9Z)/14:1(9Z)/18:1(9Z)/26:0); CL(14:1(9Z)/14:1(9Z)/18:1(9Z)/26:1(11Z)); CL(14:1(9Z)/14:1(9Z)/18:1(9Z)/26:1(9Z)); CL(14:1(9Z)/14:1(9Z)/20:0/20:1(11Z)); CL(14:1(9Z)/14:1(9Z)/20:0/20:1(13Z)); CL(14:1(9Z)/14:1(9Z)/20:0/22:0); CL(14:1(9Z)/14:1(9Z)/20:0/22:1(11Z)); CL(14:1(9Z)/14:1(9Z)/20:0/22:1(9Z)); CL(14:1(9Z)/14:1(9Z)/20:0/24:0); CL(14:1(9Z)/14:1(9Z)/20:0/24:1(11Z)); CL(14:1(9Z)/14:1(9Z)/20:0/24:1(9Z)); CL(14:1(9Z)/14:1(9Z)/20:1(11Z)/22:0); CL(14:1(9Z)/14:1(9Z)/20:1(11Z)/22:1(11Z)); CL(14:1(9Z)/14:1(9Z)/20:1(11Z)/22:1(9Z)); CL(14:1(9Z)/14:1(9Z)/20:1(11Z)/24:0); CL(14:1(9Z)/14:1(9Z)/20:1(11Z)/24:1(11Z)); CL(14:1(9Z)/14:1(9Z)/20:1(11Z)/24:1(9Z)); CL(14:1(9Z)/14:1(9Z)/20:1(13Z)/22:0); CL(14:1(9Z)/14:1(9Z)/20:1(13Z)/22:1(11Z)); CL(14:1(9Z)/14:1(9Z)/20:1(13Z)/22:1(9Z)); CL(14:1(9Z)/14:1(9Z)/20:1(13Z)/24:0); CL(14:1(9Z)/14:1(9Z)/20:1(13Z)/24:1(11Z)); CL(14:1(9Z)/14:1(9Z)/20:1(13Z)/24:1(9Z)); CL(14:1(9Z)/14:1(9Z)/22:0/22:1(11Z)); CL(14:1(9Z)/14:1(9Z)/22:0/22:1(9Z)); CL(14:1(9Z)/15:0/15:0/16:0); CL(14:1(9Z)/15:0/15:0/16:1(11Z)); CL(14:1(9Z)/15:0/15:0/16:1(9Z)); CL(14:1(9Z)/15:0/15:0/18:0); CL(14:1(9Z)/15:0/15:0/18:1(11Z)); CL(14:1(9Z)/15:0/15:0/18:1(9Z)); CL(14:1(9Z)/15:0/15:0/20:0); CL(14:1(9Z)/15:0/15:0/20:1(11Z)); CL(14:1(9Z)/15:0/15:0/20:1(13Z)); CL(14:1(9Z)/15:0/15:0/22:0); CL(14:1(9Z)/15:0/15:0/22:1(11Z)); CL(14:1(9Z)/15:0/15:0/22:1(9Z)); CL(14:1(9Z)/15:0/15:0/24:0); CL(14:1(9Z)/15:0/15:0/24:1(11Z)); CL(14:1(9Z)/15:0/15:0/24:1(9Z)); CL(14:1(9Z)/15:0/15:0/26:0); CL(14:1(9Z)/15:0/15:0/26:1(11Z)); CL(14:1(9Z)/15:0/15:0/26:1(9Z)); CL(14:1(9Z)/15:0/15:0/28:0); CL(14:1(9Z)/15:0/15:0/28:1(11Z)); CL(14:1(9Z)/15:0/15:0/28:1(9Z)); CL(14:1(9Z)/15:0/15:1(11Z)/16:0); CL(14:1(9Z)/15:0/15:1(11Z)/16:1(11Z)); CL(14:1(9Z)/15:0/15:1(11Z)/16:1(9Z)); CL(14:1(9Z)/15:0/15:1(11Z)/18:0); CL(14:1(9Z)/15:0/15:1(11Z)/18:1(11Z)); CL(14:1(9Z)/15:0/15:1(11Z)/18:1(9Z)); CL(14:1(9Z)/15:0/15:1(11Z)/20:0); CL(14:1(9Z)/15:0/15:1(11Z)/20:1(11Z)); CL(14:1(9Z)/15:0/15:1(11Z)/20:1(13Z)); CL(14:1(9Z)/15:0/15:1(11Z)/22:0); CL(14:1(9Z)/15:0/15:1(11Z)/22:1(11Z)); CL(14:1(9Z)/15:0/15:1(11Z)/22:1(9Z)); CL(14:1(9Z)/15:0/15:1(11Z)/24:0); CL(14:1(9Z)/15:0/15:1(11Z)/24:1(11Z)); CL(14:1(9Z)/15:0/15:1(11Z)/24:1(9Z)); CL(14:1(9Z)/15:0/15:1(11Z)/26:0); CL(14:1(9Z)/15:0/15:1(11Z)/26:1(11Z)); CL(14:1(9Z)/15:0/15:1(11Z)/26:1(9Z)); CL(14:1(9Z)/15:0/15:1(11Z)/28:0); CL(14:1(9Z)/15:0/15:1(11Z)/28:1(11Z)); CL(14:1(9Z)/15:0/15:1(11Z)/28:1(9Z)); CL(14:1(9Z)/15:0/15:1(9Z)/16:0); CL(14:1(9Z)/15:0/15:1(9Z)/16:1(11Z)); CL(14:1(9Z)/15:0/15:1(9Z)/16:1(9Z)); CL(14:1(9Z)/15:0/15:1(9Z)/18:0); CL(14:1(9Z)/15:0/15:1(9Z)/18:1(11Z)); CL(14:1(9Z)/15:0/15:1(9Z)/18:1(9Z)); CL(14:1(9Z)/15:0/15:1(9Z)/20:0); CL(14:1(9Z)/15:0/15:1(9Z)/20:1(11Z)); CL(14:1(9Z)/15:0/15:1(9Z)/20:1(13Z)); CL(14:1(9Z)/15:0/15:1(9Z)/22:0); CL(14:1(9Z)/15:0/15:1(9Z)/22:1(11Z)); CL(14:1(9Z)/15:0/15:1(9Z)/22:1(9Z)); CL(14:1(9Z)/15:0/15:1(9Z)/24:0); CL(14:1(9Z)/15:0/15:1(9Z)/24:1(11Z)); CL(14:1(9Z)/15:0/15:1(9Z)/24:1(9Z)); CL(14:1(9Z)/15:0/15:1(9Z)/26:0); CL(14:1(9Z)/15:0/15:1(9Z)/26:1(11Z)); CL(14:1(9Z)/15:0/15:1(9Z)/26:1(9Z)); CL(14:1(9Z)/15:0/15:1(9Z)/28:0); CL(14:1(9Z)/15:0/15:1(9Z)/28:1(11Z)); CL(14:1(9Z)/15:0/15:1(9Z)/28:1(9Z)); CL(14:1(9Z)/15:0/16:0/23:1(11Z)); CL(14:1(9Z)/15:0/16:0/23:1(9Z)); CL(14:1(9Z)/15:0/16:0/25:0); CL(14:1(9Z)/15:0/16:0/25:1(11Z)); CL(14:1(9Z)/15:0/16:0/25:1(9Z)); CL(14:1(9Z)/15:0/16:0/27:0); CL(14:1(9Z)/15:0/16:0/27:1(11Z)); CL(14:1(9Z)/15:0/16:0/27:1(9Z)); CL(14:1(9Z)/15:0/16:1(11Z)/23:1(11Z)); CL(14:1(9Z)/15:0/16:1(11Z)/23:1(9Z)); CL(14:1(9Z)/15:0/16:1(11Z)/25:0); CL(14:1(9Z)/15:0/16:1(11Z)/25:1(11Z)); CL(14:1(9Z)/15:0/16:1(11Z)/25:1(9Z)); CL(14:1(9Z)/15:0/16:1(11Z)/27:0); CL(14:1(9Z)/15:0/16:1(11Z)/27:1(11Z)); CL(14:1(9Z)/15:0/16:1(11Z)/27:1(9Z)); CL(14:1(9Z)/15:0/16:1(9Z)/23:1(11Z)); CL(14:1(9Z)/15:0/16:1(9Z)/23:1(9Z)); CL(14:1(9Z)/15:0/16:1(9Z)/25:0); CL(14:1(9Z)/15:0/16:1(9Z)/25:1(11Z)); CL(14:1(9Z)/15:0/16:1(9Z)/25:1(9Z)); CL(14:1(9Z)/15:0/16:1(9Z)/27:0); CL(14:1(9Z)/15:0/16:1(9Z)/27:1(11Z)); CL(14:1(9Z)/15:0/16:1(9Z)/27:1(9Z)); CL(14:1(9Z)/15:0/18:0/23:1(11Z)); CL(14:1(9Z)/15:0/18:0/23:1(9Z)); CL(14:1(9Z)/15:0/18:0/25:0); CL(14:1(9Z)/15:0/18:0/25:1(11Z)); CL(14:1(9Z)/15:0/18:0/25:1(9Z)); CL(14:1(9Z)/15:0/18:1(11Z)/23:1(11Z)); CL(14:1(9Z)/15:0/18:1(11Z)/23:1(9Z)); CL(14:1(9Z)/15:0/18:1(11Z)/25:0); CL(14:1(9Z)/15:0/18:1(11Z)/25:1(11Z)); CL(14:1(9Z)/15:0/18:1(11Z)/25:1(9Z)); CL(14:1(9Z)/15:0/18:1(9Z)/23:1(11Z)); CL(14:1(9Z)/15:0/18:1(9Z)/23:1(9Z)); CL(14:1(9Z)/15:0/18:1(9Z)/25:0); CL(14:1(9Z)/15:0/18:1(9Z)/25:1(11Z)); CL(14:1(9Z)/15:0/18:1(9Z)/25:1(9Z)); CL(14:1(9Z)/15:0/20:0/23:1(11Z)); CL(14:1(9Z)/15:0/20:0/23:1(9Z)); CL(14:1(9Z)/15:0/20:1(11Z)/23:1(11Z)); CL(14:1(9Z)/15:0/20:1(11Z)/23:1(9Z)); CL(14:1(9Z)/15:0/20:1(13Z)/23:1(11Z)); CL(14:1(9Z)/15:0/20:1(13Z)/23:1(9Z)); CL(14:1(9Z)/15:1(11Z)/15:1(11Z)/16:0); CL(14:1(9Z)/15:1(11Z)/15:1(11Z)/16:1(11Z)); CL(14:1(9Z)/15:1(11Z)/15:1(11Z)/16:1(9Z)); CL(14:1(9Z)/15:1(11Z)/15:1(11Z)/18:0); CL(14:1(9Z)/15:1(11Z)/15:1(11Z)/18:1(11Z)); CL(14:1(9Z)/15:1(11Z)/15:1(11Z)/18:1(9Z)); CL(14:1(9Z)/15:1(11Z)/15:1(11Z)/20:0); CL(14:1(9Z)/15:1(11Z)/15:1(11Z)/20:1(11Z)); CL(14:1(9Z)/15:1(11Z)/15:1(11Z)/20:1(13Z)); CL(14:1(9Z)/15:1(11Z)/15:1(11Z)/22:0); CL(14:1(9Z)/15:1(11Z)/15:1(11Z)/22:1(11Z)); CL(14:1(9Z)/15:1(11Z)/15:1(11Z)/22:1(9Z)); CL(14:1(9Z)/15:1(11Z)/15:1(11Z)/24:0); CL(14:1(9Z)/15:1(11Z)/15:1(11Z)/24:1(11Z)); CL(14:1(9Z)/15:1(11Z)/15:1(11Z)/24:1(9Z)); CL(14:1(9Z)/15:1(11Z)/15:1(11Z)/26:0); CL(14:1(9Z)/15:1(11Z)/15:1(11Z)/26:1(11Z)); CL(14:1(9Z)/15:1(11Z)/15:1(11Z)/26:1(9Z)); CL(14:1(9Z)/15:1(11Z)/15:1(11Z)/28:0); CL(14:1(9Z)/15:1(11Z)/15:1(11Z)/28:1(11Z)); CL(14:1(9Z)/15:1(11Z)/15:1(11Z)/28:1(9Z)); CL(14:1(9Z)/15:1(11Z)/15:1(9Z)/16:0); CL(14:1(9Z)/15:1(11Z)/15:1(9Z)/16:1(11Z)); CL(14:1(9Z)/15:1(11Z)/15:1(9Z)/16:1(9Z)); CL(14:1(9Z)/15:1(11Z)/15:1(9Z)/18:0); CL(14:1(9Z)/15:1(11Z)/15:1(9Z)/18:1(11Z)); CL(14:1(9Z)/15:1(11Z)/15:1(9Z)/18:1(9Z)); CL(14:1(9Z)/15:1(11Z)/15:1(9Z)/20:0); CL(14:1(9Z)/15:1(11Z)/15:1(9Z)/20:1(11Z)); CL(14:1(9Z)/15:1(11Z)/15:1(9Z)/20:1(13Z)); CL(14:1(9Z)/15:1(11Z)/15:1(9Z)/22:0); CL(14:1(9Z)/15:1(11Z)/15:1(9Z)/22:1(11Z)); CL(14:1(9Z)/15:1(11Z)/15:1(9Z)/22:1(9Z)); CL(14:1(9Z)/15:1(11Z)/15:1(9Z)/24:0); CL(14:1(9Z)/15:1(11Z)/15:1(9Z)/24:1(11Z)); CL(14:1(9Z)/15:1(11Z)/15:1(9Z)/24:1(9Z)); CL(14:1(9Z)/15:1(11Z)/15:1(9Z)/26:0); CL(14:1(9Z)/15:1(11Z)/15:1(9Z)/26:1(11Z)); CL(14:1(9Z)/15:1(11Z)/15:1(9Z)/26:1(9Z)); CL(14:1(9Z)/15:1(11Z)/15:1(9Z)/28:0); CL(14:1(9Z)/15:1(11Z)/15:1(9Z)/28:1(11Z)); CL(14:1(9Z)/15:1(11Z)/15:1(9Z)/28:1(9Z)); CL(14:1(9Z)/15:1(11Z)/16:0/23:1(11Z)); CL(14:1(9Z)/15:1(11Z)/16:0/23:1(9Z)); CL(14:1(9Z)/15:1(11Z)/16:0/25:0); CL(14:1(9Z)/15:1(11Z)/16:0/25:1(11Z)); CL(14:1(9Z)/15:1(11Z)/16:0/25:1(9Z)); CL(14:1(9Z)/15:1(11Z)/16:0/27:0); CL(14:1(9Z)/15:1(11Z)/16:0/27:1(11Z)); CL(14:1(9Z)/15:1(11Z)/16:0/27:1(9Z)); CL(14:1(9Z)/15:1(11Z)/16:1(11Z)/23:1(11Z)); CL(14:1(9Z)/15:1(11Z)/16:1(11Z)/23:1(9Z)); CL(14:1(9Z)/15:1(11Z)/16:1(11Z)/25:0); CL(14:1(9Z)/15:1(11Z)/16:1(11Z)/25:1(11Z)); CL(14:1(9Z)/15:1(11Z)/16:1(11Z)/25:1(9Z)); CL(14:1(9Z)/15:1(11Z)/16:1(11Z)/27:0); CL(14:1(9Z)/15:1(11Z)/16:1(11Z)/27:1(11Z)); CL(14:1(9Z)/15:1(11Z)/16:1(11Z)/27:1(9Z)); CL(14:1(9Z)/15:1(11Z)/16:1(9Z)/23:1(11Z)); CL(14:1(9Z)/15:1(11Z)/16:1(9Z)/23:1(9Z)); CL(14:1(9Z)/15:1(11Z)/16:1(9Z)/25:0); CL(14:1(9Z)/15:1(11Z)/16:1(9Z)/25:1(11Z)); CL(14:1(9Z)/15:1(11Z)/16:1(9Z)/25:1(9Z)); CL(14:1(9Z)/15:1(11Z)/16:1(9Z)/27:0); CL(14:1(9Z)/15:1(11Z)/16:1(9Z)/27:1(11Z)); CL(14:1(9Z)/15:1(11Z)/16:1(9Z)/27:1(9Z)); CL(14:1(9Z)/15:1(11Z)/18:0/23:1(11Z)); CL(14:1(9Z)/15:1(11Z)/18:0/23:1(9Z)); CL(14:1(9Z)/15:1(11Z)/18:0/25:0); CL(14:1(9Z)/15:1(11Z)/18:0/25:1(11Z)); CL(14:1(9Z)/15:1(11Z)/18:0/25:1(9Z)); CL(14:1(9Z)/15:1(11Z)/18:1(11Z)/23:1(11Z)); CL(14:1(9Z)/15:1(11Z)/18:1(11Z)/23:1(9Z)); CL(14:1(9Z)/15:1(11Z)/18:1(11Z)/25:0); CL(14:1(9Z)/15:1(11Z)/18:1(11Z)/25:1(11Z)); CL(14:1(9Z)/15:1(11Z)/18:1(11Z)/25:1(9Z)); CL(14:1(9Z)/15:1(11Z)/18:1(9Z)/23:1(11Z)); CL(14:1(9Z)/15:1(11Z)/18:1(9Z)/23:1(9Z)); CL(14:1(9Z)/15:1(11Z)/18:1(9Z)/25:0); CL(14:1(9Z)/15:1(11Z)/18:1(9Z)/25:1(11Z)); CL(14:1(9Z)/15:1(11Z)/18:1(9Z)/25:1(9Z)); CL(14:1(9Z)/15:1(11Z)/20:0/23:1(11Z)); CL(14:1(9Z)/15:1(11Z)/20:0/23:1(9Z)); CL(14:1(9Z)/15:1(11Z)/20:1(11Z)/23:1(11Z)); CL(14:1(9Z)/15:1(11Z)/20:1(11Z)/23:1(9Z)); CL(14:1(9Z)/15:1(11Z)/20:1(13Z)/23:1(11Z)); CL(14:1(9Z)/15:1(11Z)/20:1(13Z)/23:1(9Z)); CL(14:1(9Z)/15:1(9Z)/15:1(11Z)/16:0); CL(14:1(9Z)/15:1(9Z)/15:1(11Z)/16:1(11Z)); CL(14:1(9Z)/15:1(9Z)/15:1(11Z)/16:1(9Z)); CL(14:1(9Z)/15:1(9Z)/15:1(11Z)/18:0); CL(14:1(9Z)/15:1(9Z)/15:1(11Z)/18:1(11Z)); CL(14:1(9Z)/15:1(9Z)/15:1(11Z)/18:1(9Z)); CL(14:1(9Z)/15:1(9Z)/15:1(11Z)/20:0); CL(14:1(9Z)/15:1(9Z)/15:1(11Z)/20:1(11Z)); CL(14:1(9Z)/15:1(9Z)/15:1(11Z)/20:1(13Z)); CL(14:1(9Z)/15:1(9Z)/15:1(11Z)/22:0); CL(14:1(9Z)/15:1(9Z)/15:1(11Z)/22:1(11Z)); CL(14:1(9Z)/15:1(9Z)/15:1(11Z)/22:1(9Z)); CL(14:1(9Z)/15:1(9Z)/15:1(11Z)/24:0); CL(14:1(9Z)/15:1(9Z)/15:1(11Z)/24:1(11Z)); CL(14:1(9Z)/15:1(9Z)/15:1(11Z)/24:1(9Z)); CL(14:1(9Z)/15:1(9Z)/15:1(11Z)/26:0); CL(14:1(9Z)/15:1(9Z)/15:1(11Z)/26:1(11Z)); CL(14:1(9Z)/15:1(9Z)/15:1(11Z)/26:1(9Z)); CL(14:1(9Z)/15:1(9Z)/15:1(11Z)/28:0); CL(14:1(9Z)/15:1(9Z)/15:1(11Z)/28:1(11Z)); CL(14:1(9Z)/15:1(9Z)/15:1(11Z)/28:1(9Z)); CL(14:1(9Z)/15:1(9Z)/15:1(9Z)/16:0); CL(14:1(9Z)/15:1(9Z)/15:1(9Z)/16:1(11Z)); CL(14:1(9Z)/15:1(9Z)/15:1(9Z)/16:1(9Z)); CL(14:1(9Z)/15:1(9Z)/15:1(9Z)/18:0); CL(14:1(9Z)/15:1(9Z)/15:1(9Z)/18:1(11Z)); CL(14:1(9Z)/15:1(9Z)/15:1(9Z)/18:1(9Z))